L-lysine biosynthesis via DAP pathway in Xanthomonas euvesicatoria pv. vesicatoria (strain 85-10) (Xanthomonas campestris pv. vesicatoria)

Class: Amino-acid biosynthesis

Sub-pathway: (S)-tetrahydrodipicolinate from L-aspartate
Step 4 of 4: 4-hydroxy-tetrahydrodipicolinate reductase, gene dapB (XCV1906), UniProt Q3BUC6, EC 1.17.1.8
  (S)-2,3,4,5-tetrahydrodipicolinate + NAD(+) + H2O = (2S,4S)-4-hydroxy-2,3,4,5-tetrahydrodipicolinate + NADH + H(+) [RHEA:35323]
  (S)-2,3,4,5-tetrahydrodipicolinate + NADP(+) + H2O = (2S,4S)-4-hydroxy-2,3,4,5-tetrahydrodipicolinate + NADPH + H(+) [RHEA:35331]
  Location: Cytoplasm
  Evidence for the pathway: by sequence model

Sub-pathway: LL-2,6-diaminopimelate from (S)-tetrahydrodipicolinate (succinylase route)
Step 3 of 3: Succinyl-diaminopimelate desuccinylase, gene dapE (XCV1489), UniProt Q3BVJ3, EC 3.5.1.18
  N-succinyl-(2S,6S)-2,6-diaminopimelate + H2O = (2S,6S)-2,6-diaminopimelate + succinate [RHEA:22608]
  Cofactors: Zn(2+), Co(2+)
  Function: Catalyzes the hydrolysis of N-succinyl-L,L-diaminopimelic acid (SDAP), forming succinate and LL-2,6-diaminopimelate (DAP), an intermediate involved in the bacterial biosynthesis of lysine and meso-diaminopimelic acid, an essential component of bacterial cell walls.
  Evidence for the pathway: by sequence model

Sub-pathway: DL-2,6-diaminopimelate from LL-2,6-diaminopimelate
Step 1 of 1: Diaminopimelate epimerase, gene dapF (XCV0689), UniProt Q3BXU3, EC 5.1.1.7
  (2S,6S)-2,6-diaminopimelate = meso-2,6-diaminopimelate [RHEA:15393]
  Location: Cytoplasm
  Function: Catalyzes the stereoinversion of LL-2,6-diaminopimelate (L,L-DAP) to meso-diaminopimelate (meso-DAP), a precursor of L-lysine and an essential component of the bacterial peptidoglycan.
  Evidence for the pathway: by sequence model
